Reaction: hexadecanoyl-CoA (MNXM1106160) + Lysophosphatidic acid (homo sapiens, C18:2) (MNXM147503) = Phosphatidic acid (homo sapiens, C18:2, C16:0) (MNXM147273) + CoA (MNXM727276)
Not balanced or not checked.

The same reaction in each source database:
- BiGG: Coenzyme A + Phosphatidic acid (homo sapiens, C18:2, C16:0) = Palmitoyl-CoA (n-C16:0CoA) + Lysophosphatidic acid (homo sapiens, C18:2)

Names: 1-acylglycerol-3-phosphate O-acyltransferase 1 (C18:2,C16:0)

Source identifiers: BiGG AGPAT1_18_2_16_0
MetaNetX MNXR95597
